E3 ubiquitin ligase: UBR2 (ubiquitin protein ligase E3 component n-recognin 2)
Species: Homo sapiens
Database: UbiBrowser, known E3 ligase substrates
Description: E3 family: RING

Substrates (3):
- H2AC11 (H2A clustered histone 11): PMID 20080676
- H2AC20 (H2A clustered histone 20): PMID 22616001
- LCK (LCK proto-oncogene, Src family tyrosine kinase): Mechanistically, UBR2 induces Lys63-linked ubiquitination of Lck at Lys99 and Lys276 residues, followed by Lck Tyr394 phosphorylation and activation as part of TCR signalling.; PMID 38225265
